IGFBP3 (Homo sapiens): relations recorded in PhosphoSitePlus

IGFBP3 has its phosphorylation controlled by CSNK2A1 [PMID 7530253, 12210764, 19556345, 25073020]; PRKDC [PMID 17108124, 23557743].